MNXR164933: reaction in the MetaNetX namespace

Reaction: H(+) (MNXM1) + NADPH (MNXM738702) + solasod-4-en-3-one (MNXM819450) = NADP(+) (MNXM5) + solasod-3-one (MNXM819451)
Mass and charge balanced.

The same reaction in each source database:
- MetaCyc RXN-20587: solasod-3-one + NADP+ <= solasod-4-en-3-one + NADPH + H+
